Network: NNK/NNN to RAS-ERK signaling pathway
KEGG network element N01344, Homo sapiens
Type: Env factor

[Definition]
(NNK,NNN) -> CHRN -> Ca2+ -> RAS -> RAF -> MEK -> ERK -> (FOS,JUN,MYC,BCL2)

[Steps]
Step 1: (NNK,NNN) ((4-(N-Nitrosomethylamino)-1-(3-pyridyl)-1-butanone, N'-Nitrosonornicotine)) activates CHRN (CHRNA7, (CHRNA4+CHRNB2), (CHRNA3+CHRNB4), (CHRNA3+CHRNB2).
Step 2: CHRN leads to Ca2+ (Calcium cation).
Step 3: Ca2+ activates RAS (HRAS, KRAS, NRAS).
Step 4: RAS activates RAF (ARAF, BRAF, RAF1).
Step 5: RAF activates MEK (MAP2K1, MAP2K2).
Step 6: MEK activates ERK (MAPK1, MAPK3).
Step 7: ERK activates (FOS,JUN,MYC,BCL2).

[Perturbants]
- C16453 (NNK)  4-(N-Nitrosomethylamino)-1-(3-pyridyl)-1-butanone
- C16452 (NNN)  N'-Nitrosonornicotine

[Metabolites]
- Calcium cation (C00076)

[Genes]
- CHRNA7; cholinergic receptor nicotinic alpha 7 subunit (GeneID 1139)
- CHRNA4; cholinergic receptor nicotinic alpha 4 subunit (GeneID 1137)
- CHRNB2; cholinergic receptor nicotinic beta 2 subunit (GeneID 1141)
- CHRNA3; cholinergic receptor nicotinic alpha 3 subunit (GeneID 1136)
- CHRNB4; cholinergic receptor nicotinic beta 4 subunit (GeneID 1143)
- HRAS; HRas proto-oncogene, GTPase (GeneID 3265)
- KRAS; KRAS proto-oncogene, GTPase (GeneID 3845)
- NRAS; NRAS proto-oncogene, GTPase (GeneID 4893)
- ARAF; A-Raf proto-oncogene, serine/threonine kinase (GeneID 369)
- BRAF; B-Raf proto-oncogene, serine/threonine kinase (GeneID 673)
- RAF1; Raf-1 proto-oncogene, serine/threonine kinase (GeneID 5894)
- MAP2K1; mitogen-activated protein kinase kinase 1 (GeneID 5604)
- MAP2K2; mitogen-activated protein kinase kinase 2 (GeneID 5605)
- MAPK1; mitogen-activated protein kinase 1 (GeneID 5594)
- MAPK3; mitogen-activated protein kinase 3 (GeneID 5595)
- FOS; Fos proto-oncogene, AP-1 transcription factor subunit (GeneID 2353)
- JUN; Jun proto-oncogene, AP-1 transcription factor subunit (GeneID 3725)
- MYC; MYC proto-oncogene, bHLH transcription factor (GeneID 4609)
- BCL2; BCL2 apoptosis regulator (GeneID 596)

[Network maps]
- ERK signaling (cancer) (nt06210)

[Pathways]
- Chemical carcinogenesis - receptor activation (hsa05207)

[Diseases]
- Non-small cell lung cancer (H00014)
- Small cell lung cancer (H00013)

[References]
- Wu CH et al. Nicotinic acetylcholine receptor-based blockade: applications of molecular targets for cancer therapy. Clin Cancer Res 17:3533-41 (2011) doi:10.1158/1078-0432.CCR-10-2434
- Improgo MR et al. Nicotinic acetylcholine receptor-mediated mechanisms in lung cancer. Biochem Pharmacol 82:1015-21 (2011) doi:10.1016/j.bcp.2011.05.020
- Jin Z et al. Tobacco-specific nitrosamine 4-(methylnitrosamino)-1-(3-pyridyl)-1-butanone promotes functional cooperation of Bcl2 and c-Myc through phosphorylation in regulating cell survival and proliferation. J Biol Chem 279:40209-19 (2004) doi:10.1074/jbc.M404056200
